DNA Damage Recognition in GG-NER

Organism: Homo sapiens
Source: Reactome R-HSA-5696394; GO: nucleotide-excision repair, DNA damage recognition (GO:0000715)

In global genome nucleotide excision repair (GG-NER), the DNA damage is recognized by two protein complexes. The first complex consists of XPC, RAD23A or RAD23B, and CETN2. This complex probes the DNA helix and recognizes damage that disrupts normal Watson-Crick base pairing, which results in binding of the XPC:RAD23:CETN2 complex to the undamaged DNA strand. The second complex is a ubiquitin ligase UV-DDB that consists of DDB2, DDB1, CUL4A or CUL4B and RBX1. The UV-DDB complex is necessary for the recognition of UV-induced DNA damage and may contribute to the retention of the XPC:RAD23:CETN2 complex at the DNA damage site. The UV-DDB complex binds the damaged DNA strand (Fitch et al. 2003, Wang et al. 2004, Moser et al. 2005, Camenisch et al. 2009, Oh et al. 2011).
PMID: 12944386, 19609301, 21388382, 14742321, 15811629

Part of: Global Genome Nucleotide Excision Repair (GG-NER)

Steps in order:

1. XPC binds RAD23 and CETN2
Inputs: CETN2 + XPC + RAD23
Outputs: XPC:RAD23:CETN2
Compartment: nucleoplasm
XPC is mutated in individuals with xeroderma pigmentosum from genetic Complementation Group C (XP-C). It forms a tight complex with RAD23B (HR23B) or, to a lesser extent, RAD23A (HR23A), two human homologs of yeast Rad23 (Masutani et al. 1994, Ng et al. 2003). CETN2 (centrin 2, CEN2) is also part of the XPC complex with RAD23 (Araki et al. 2001, Nishi et al. 2005).
Where:
  RAD23 = any of RAD23B, RAD23A
  XPC:RAD23:CETN2 = complex of CETN2, XPC, RAD23
PMID: 8168482, 15964821, 11279143, 12815074
Followed by: step 2

2. XPC:RAD23:CETN2 and UV-DDB bind distorted dsDNA site
Inputs: UV-DDB:COP9 Signalosome + Distorted dsDNA + XPC:RAD23:CETN2
Outputs: CSN + XPC:RAD23:CETN2:Distorted dsDNA:UV-DDB
Compartment: nucleoplasm
Activators (+): INO80 complex
XPC, in complex with RAD23B or RAD23A and CETN2, employs a two-stage process to recognize a distorted DNA helix. In the first stage, XPC rapidly probes dsDNA, which is promoted by a DNA repulsive action of a negatively charged beta-turn extension of XPC, located in the vicinity of the XPC DNA-binding domain. In the second stage, the DNA binding domain, consisting of two beta hairpins, binds non-hydrogen bonded bases in dsDNA (Camenisch et al. 2009). Rad4, the yeast ortholog of XPC, recognizes lesions that thermodynamically disrupt normal Watson-Crick base pairing. Rad4 inserts a beta-hairpin through the DNA duplex, causing damaged base pairs to flip out of the double helix. Rad4 associates with the undamaged strand, whereas the DNA strand that contains damaged nucleotides becomes distorted (Min and Pavletich 2007).
Binding of the XPC:RAD23:CETN2 complex to distorted DNA is enhanced in the presence of the DDB1:DDB2 complex, also known as the UV-DDB complex. The UV-DDB complex preferentially binds UV-generated lesions, such as pyrimidine-pyrimidone photodimers (6-4 PPDs) and cyclobutane pyrimidine dimers (CPDs), but also recognizes DNA with apurinic/apyrimidinic (AP) sites, and 2-3 bp mismatches (Fujiwara et al. 1999, Wittschieben et al. 2005). The DDB2 subunit of the UV-DDB complex is a WD40 repeat beta-propeller protein. The beta-propeller domain of DDB2 binds the damaged DNA strand (Scrima et al. 2008). The UV-DDB complex is part of a larger ubiquitin ligase complex that, besides DDB1 and DDB2, also contains CUL4A or CUL4B and RBX1 (Groisman et al. 2003, Sugasawa et al. 2005). In the case of 6-4 PPDs and CPDs, UV-DDB binding to damaged DNA probably precedes the binding of the XPC:RAD23:CETN2 complex. However, in the case of 6-4 PPDs, the XPC:RAD23:CETN2 complex may also recognize damaged DNA in the absence of the UV-DDB complex (Fitch et al. 2003, Moser et al. 2005, Wang et al. 2004), but the UV-DDB complex may be important for retention of DNA repair proteins at the DNA damage site (Oh et al. 2011).
The INO80 chromatin remodelling complex positively regulates GG-NER. INO80 and ACTR5 (ARP5) subunits of the INO80 complex are enriched at GG-NER sites, probably via interaction with DDB1. Chromatin relaxation by the INO80 complex at DNA damage site may be necessary for XPC recruitment (Jiang et al. 2010). In yeast, the interaction between INO80 and the orthologs of XPC and RAD23 has been reported and it was suggested that this interaction is important for the restoration of chromatin structure after GG-NER completion (Sarkar et al. 2010).
Where:
  UV-DDB:COP9 Signalosome = complex of CSN, DDB2:DDB1:CUL4:RBX1
  CSN = complex of COPS7, COPS6, COPS5, COPS2, COPS4, COPS8, COPS3, GPS1
  COPS7 = any of COPS7A, COPS7B
  DDB2:DDB1:CUL4:RBX1 = complex of CUL4, DDB1:DDB2, RBX1
  CUL4 = any of CUL4A, CUL4B
  DDB1:DDB2 = complex of DDB1, DDB2
  XPC:RAD23:CETN2:Distorted dsDNA:UV-DDB = complex of DDB2:DDB1:CUL4:RBX1, Distorted dsDNA, XPC:RAD23:CETN2
  INO80 complex = complex of INO80B, INO80, YY1, NFRKB, INO80C, ACTR5, ACTB, ACTL6A, ACTR8, MCRS1, TFPT, INO80D, INO80E, RUVBL1
PMID: 19109893, 12944386, 21388382, 15882621, 16223728, 17882165, 10391953, 19609301, 20855601, 12732143, 14742321, 21135142, 15811629
Followed by: step 3

3. UV-DDB ubiquitinates XPC
Inputs: XPC:RAD23:CETN2:Distorted dsDNA:UV-DDB + Ubiquitin
Outputs: Ub:XPC:RAD23:CETN2:Distorted dsDNA:UV-DDB
Compartment: nucleoplasm
Catalyst: XPC:RAD23:CETN2:Distorted dsDNA:UV-DDB, ubiquitin protein ligase activity (active unit: DDB2:DDB1:CUL4:RBX1) (EC 2.3.2.-)
The role of UV-DDB-mediated ubiquitination in global genome nucleotide excision repair (GG-NER) has not been fully elucidated.
In the absence of DNA damage, the ubiquitin ligase activity of UV-DDB complex is inhibited by association with the COP9 signalosome (CSN complex), which dissociates from the UV-DDB complex upon binding to damaged DNA (Groisman et al. 2003, Fischer et al. 2011). Ubiquitination of XPC by UV-DDB promotes XPC retention at GG-NER sites, while progressive autoubiquitination of UV-DDB promotes the dissociation of UV-DDB from the DNA and may act as an intracellular signal (Sugasawa et al. 2005). The UV-DDB complex also ubiquitinates histones H2A, H3 and H4, which may trigger chromatin remodeling at DNA damage site and regulate the accessibility of damaged DNA to repair factors (Kapetanaki et al. 2006, Wang et al. 2006).
Where:
  Ubiquitin = any of RPS27A(1-76), UBA52(1-76), UBB(1-76), UBB(77-152), UBB(153-228), UBC(1-76), UBC(77-152), UBC(153-228), UBC(229-304), UBC(305-380), UBC(381-456), UBC(457-532), UBC(533-608), UBC(609-684)
  Ub:XPC:RAD23:CETN2:Distorted dsDNA:UV-DDB = complex of Ub:XPC:RAD23:CETN2, DDB2:DDB1:CUL4:RBX1, Distorted dsDNA
  Ub:XPC:RAD23:CETN2 = complex of CETN2, Ub:XPC, RAD23
  Ub:XPC = complex of Ub-XPC, Ubiquitin
  Ub-XPC: with ubiquitinylated lysine
PMID: 16678110, 22118460, 15882621, 16473935
Followed by: step 4

4. PARP1 or PARP2 binds DDB2 at GG-NER site
Inputs: PARP1,PARP2 dimers + Ub:XPC:RAD23:CETN2:Distorted dsDNA:UV-DDB
Outputs: Ub:XPC:RAD23:CETN2:Distorted dsDNA:UV-DDB:PARP1,PARP2
Compartment: nucleoplasm
PARP1 (or PARP2) is recruited to global genomic nucleotide excision repair (GG-NER) site through interaction with DDB2 and, probably, distorted single strand DNA (Pines et al. 2012, Robu et al. 2013).
Where:
  PARP1,PARP2 dimers = complex of 2 PARP1,PARP2
  PARP1,PARP2 = any of PARP1, PARP2
  Ub:XPC:RAD23:CETN2:Distorted dsDNA:UV-DDB:PARP1,PARP2 = complex of PARP1,PARP2 dimers, Ub:XPC:RAD23:CETN2:Distorted dsDNA:UV-DDB
PMID: 23319653, 23045548
Followed by: step 5

5. PARP1 or PARP2 PARylates DDB2 and autoPARylates
Inputs: NAD + Ub:XPC:RAD23:CETN2:Distorted dsDNA:UV-DDB:PARP1,PARP2
Outputs: NAM + Ub:XPC:RAD23:CETN2:Distorted dsDNA:PAR-UV-DDB:PAR-PARP1,PAR-PARP2
Compartment: nucleoplasm
PARP1 and/or PARP2 homo- or heterodimers recruited to global genomic nucleotide excision repair (GG-NER) site poly(ADP)ribosylate (PARylate) DDB2 and also progressively autoPARylate. PARylation promotes retention of DDB2 at DNA damage sites (Pines et al. 2012, Robu et al. 2013).
Where:
  NAM = nicotinamide
  Ub:XPC:RAD23:CETN2:Distorted dsDNA:PAR-UV-DDB:PAR-PARP1,PAR-PARP2 = complex of PAR-PARP1,PAR-PARP2 dimers, Ub:XPC:RAD23:CETN2:Distorted dsDNA:PAR-UV-DDB
  PAR-PARP1,PAR-PARP2 dimers = complex of 2 PAR-PARP1,PAR-PARP2
  PAR-PARP1,PAR-PARP2 = any of PAR-PARP1, PAR-PARP2
  PAR-PARP1: with L-glutamyl-5-poly(ADP-ribose)
  PAR-PARP2: with L-glutamyl-5-poly(ADP-ribose)
  Ub:XPC:RAD23:CETN2:Distorted dsDNA:PAR-UV-DDB = complex of Ub:XPC:RAD23:CETN2, PAR-DDB2:DDB1:CUL4A:RBX1, Distorted dsDNA
  PAR-DDB2:DDB1:CUL4A:RBX1 = complex of DDB1:PAR-DDB2, CUL4, RBX1
  DDB1:PAR-DDB2 = complex of PAR-DDB2, DDB1
  PAR-DDB2: with L-glutamyl-5-poly(ADP-ribose)
PMID: 23319653, 23045548
Leads on, in another pathway, to: TFIIH binds GG-NER site to form a verification complex (in Formation of Incision Complex in GG-NER)

Genes (38): ACTB, ACTL6A, ACTR5, ACTR8, CETN2, COPS2, COPS3, COPS4, COPS5, COPS6, COPS7A, COPS7B, COPS8, CUL4A, CUL4B, DDB1, DDB2, GPS1, INO80, INO80B, INO80C, INO80D, INO80E, MCRS1, NFRKB, PARP1, PARP2, RAD23A, RAD23B, RBX1, RPS27A, RUVBL1, TFPT, UBA52, UBB, UBC, XPC, YY1